Protein complexes predicted from mass spectrometry experiments, hu.MAP 3.0, confidence level 1 of 6 (1 is the highest)
Organism: Homo sapiens

Complex 01560.1: PIAS2, FGF12, RTF1
Complex 01561.1: HLA-G, AXL
Complex 01562.1: PTER, NPDC1
Complex 01563.1: C18orf54, CNTLN
Complex 01564.1: HYCC2, CIMIP5, TXN2
Complex 01565.1: AXIN1, AMER1
Complex 01566.1: MICAL2, ARHGAP29, JPH3, GCC1, JPH4
Complex 01567.1: CCDC9, CHTOP
Complex 01568.1: LILRA5, CEACAM5, PADI6, EBF2
Complex 01569.1: C6orf118, NEK10, KIAA0586
Complex 01570.1: TPR, TEN1, STN1
Complex 01571.1: GARRE1, CAMKK1, PLEKHG1
Complex 01572.1: ADCYAP1, OPTC, PCSK1N
Complex 01573.1: CDC42BPA, LURAP1L
Complex 01574.1: OR4D2, OR4A15
Complex 01575.1: AQP5, ATP6V0A2
Complex 01576.1: SCGB1D1, TMEM176B, CCDC148, OR13C3, MUCL1
Complex 01577.1: NUDT21, CRTAP, CPSF6, P3H2
Complex 01578.1: LRATD2, GDE1
Complex 01579.1: TMEM267, AMZ2, KCNV2
Complex 01580.1: PTGDS, EHBP1, RNF183
Complex 01581.1: SYCE2, CRLF3, ZBED8
Complex 01582.1: TNFRSF10C, SLC29A4, STEAP2, TMEM47, SLC26A6, TMEM184C, LHFPL6
Complex 01583.1: RNASEH2A, CEP164
Complex 01584.1: FAM149B1, TBC1D32
Complex 01585.1: FIGNL2, EOLA1
Complex 01586.1: POLB, XRCC1, LIG3, PNKP, TDP1
Complex 01587.1: EDF1, FAM50A
Complex 01588.1: CLUH, MOS, WDR90, TEKT3
Complex 01589.1: BACE1, NMS
Complex 01590.1: EFCAB14, GRAMD2A, GRAMD1C, GRAMD1A, GRAMD2B
Complex 01591.1: C1QL1, COL10A1, C1QL4
Complex 01592.1: SFT2D3, OLIG1
Complex 01593.1: DRC8, C2orf66
Complex 01594.1: PRPSAP1, TRIM7
Complex 01595.1: OR1M1, DPH5, GSX1
Complex 01596.1: STC2, KLK1, HIGD2A
Complex 01597.1: MYL1, MYH7, MYH4
Complex 01598.1: NXPH1, SP3
Complex 01599.1: CDC20B, IVNS1ABP
